Organism: Escherichia coli O157:H7

Sub-pathway: lipid IV(A) from (3R)-3-hydroxytetradecanoyl-[acyl-carrier-protein] and UDP-N-acetyl-alpha-D-glucosamine
Step 1 of 6: Acyl-[acyl-carrier-protein]--UDP-N-acetylglucosamine O-acyltransferase, gene lpxA (Z0193), UniProt Q8X8X8, EC 2.3.1.129
  a (3R)-hydroxyacyl-[ACP] + UDP-N-acetyl-alpha-D-glucosamine = a UDP-3-O-[(3R)-3-hydroxyacyl]-N-acetyl-alpha-D-glucosamine + holo-[ACP] [RHEA:67812]
  Location: Cytoplasm
  Evidence for the pathway: by sequence model
Step 2 of 6: UDP-3-O-acyl-N-acetylglucosamine deacetylase, gene lpxC (Z0106), UniProt P0A727, EC 3.5.1.108
  a UDP-3-O-[(3R)-3-hydroxyacyl]-N-acetyl-alpha-D-glucosamine + H2O = a UDP-3-O-[(3R)-3-hydroxyacyl]-alpha-D-glucosamine + acetate [RHEA:67816]
  Cofactors: Zn(2+)
  Evidence for the pathway: by sequence model
Step 3 of 6: UDP-3-O-(3-hydroxymyristoyl)glucosamine N-acyltransferase, gene lpxD (Z0191), UniProt P65323, EC 2.3.1.191
  a UDP-3-O-[(3R)-3-hydroxyacyl]-alpha-D-glucosamine + a (3R)-hydroxyacyl-[ACP] = a UDP-2-N,3-O-bis[(3R)-3-hydroxyacyl]-alpha-D-glucosamine + holo-[ACP] + H(+) [RHEA:53836]
  UDP-3-O-[(3R)-3-hydroxytetradecanoyl]-alpha-D-glucosamine + (3R)-hydroxytetradecanoyl-[ACP] = UDP-2-N,3-O-bis[(3R)-3-hydroxytetradecanoyl]-alpha-D-glucosamine + holo-[ACP] + H(+) [RHEA:17817]
  Function: Catalyzes the N-acylation of UDP-3-O-(hydroxytetradecanoyl)glucosamine using 3-hydroxytetradecanoyl-ACP as the acyl donor. Is involved in the biosynthesis of lipid A, a phosphorylated glycolipid that anchors the lipopolysaccharide to the outer membrane of the cell.
  Evidence for the pathway: by sequence model
Step 4 of 6: UDP-2,3-diacylglucosamine hydrolase, gene lpxH (Z0679), UniProt Q8XCU1, EC 3.6.1.54
  UDP-2-N,3-O-bis[(3R)-3-hydroxytetradecanoyl]-alpha-D-glucosamine + H2O = 2-N,3-O-bis[(3R)-3-hydroxytetradecanoyl]-alpha-D-glucosaminyl 1-phosphate + UMP + 2 H(+) [RHEA:25213]
  Cofactors: Mn(2+)
  Location: Cell inner membrane; Peripheral membrane protein; Cytoplasmic side
  Evidence for the pathway: by sequence model
Step 5 of 6: Lipid-A-disaccharide synthase, gene lpxB (Z0194), UniProt Q8X8X7, EC 2.4.1.182
  2-N,3-O-bis[(3R)-3-hydroxytetradecanoyl]-alpha-D-glucosaminyl 1-phosphate + UDP-2-N,3-O-bis[(3R)-3-hydroxytetradecanoyl]-alpha-D-glucosamine = lipid A disaccharide (E. coli) + UDP + H(+) [RHEA:22668]
  a lipid X + a UDP-2-N,3-O-bis[(3R)-3-hydroxyacyl]-alpha-D-glucosamine = a lipid A disaccharide + UDP + H(+) [RHEA:67828]
  Evidence for the pathway: by sequence model
Step 6 of 6: Tetraacyldisaccharide 4'-kinase, gene lpxK (Z1261), UniProt Q8XDH0, EC 2.7.1.130
  a lipid A disaccharide + ATP = a lipid IVA + ADP + H(+) [RHEA:67840]
  Function: Transfers the gamma-phosphate of ATP to the 4'-position of a tetraacyldisaccharide 1-phosphate intermediate (termed DS-1-P) to form tetraacyldisaccharide 1,4'-bis-phosphate (lipid IVA).
  Evidence for the pathway: by sequence model

Pathway: lipid IV(A) biosynthesis (glycolipid biosynthesis) in Escherichia coli O157:H7.
